EC 1.2.4.4: 3-methyl-2-oxobutanoate dehydrogenase (2-methylpropanoyl-transferring) (BRENDA) (part 5 of 6)
Reaction: 3-methyl-2-oxobutanoate + [dihydrolipoyllysine-residue (2-methylpropanoyl)transferase] lipoyllysine = [dihydrolipoyllysine-residue (2-methylpropanoyl)transferase] S-(2-methylpropanoyl)dihydrolipoyllysine + CO2

Molecular weight:
- MW of the holocomplex from ox liver is 275000 Da; Bos taurus [Randle 1987]
- MW of the multienzyme complex is 2000000 Da, determined by gel filtration; Oryctolagus cuniculus [Paxton 1982]
- MW of the multienzyme complex is 2000000 Da, determined by sucrose density gradient centrifugation; Rattus norvegicus [Ono 1987]
- MW of the multienzyme complex of bovine heart is 8500000 Da; Bos taurus [Reed 1985]
- the MW of the holocomplex of rabbit liver is higher than 2000000 Da; Oryctolagus cuniculus [Randle 1987]
- the MW of the multienzyme complex of bovine kidney is 3200000 Da; Bos taurus [Reed 1985]
- 154000 Da (E1, heart); Bos taurus [Reed 1985]
- 160000 Da (wild-type enzyme and mutant enzymes S293E, S293A, S303A and S293E/S303E, gel filtration); Rattus norvegicus [Zhao 1994]
- 167000 Da (E1 component, equilibrium sedimentation); Pseudomonas putida [Hester 2000]
- 172000 Da (equilibrium sedimentation); Pseudomonas putida [Hester 1995]
- 190000 Da (E1 component, gel filtration); Rattus norvegicus, Pseudomonas putida [Randle 1987, Hester 1995]
- 19850 Da (4 * 19850, gel filtration); Pseudomonas putida [Madhusudhan 2000]
- 20000 Da (4 * 20000, SDS-PAGE); Pseudomonas putida [Madhusudhan 2000]
- 35000 Da (alpha2,beta2, 2 * 46000 + 2 * 35000, enzyme from kidney, SDS-PAGE); Bos taurus [Reed 1985, Randle 1987, Cook 1988]
- 35000 Da (alpha2,beta2, 2 * 46000 + 2 * 35000, enzyme from liver, SDS-PAGE); Bos taurus [Randle 1987]
- 36000 Da (alpha2,beta2, 2 * 41000 + 2 * 36000, heart enzyme, SDS-PAGE); Bos taurus [Reed 1985]
- 37000 Da (alpha2,beta2, 2 * 46000 + 2 * 37000, SDS-PAGE); Rattus norvegicus [Randle 1987]
- 37000 Da (alpha2,beta2, 2 * 47000 + 2 * 37000, SDS-PAGE); Oryctolagus cuniculus [Randle 1987]
- 37500 Da (alpha2,beta2, 2 * 45500 + 2 * 37500, wild-type enzyme, SDS-PAGE); Homo sapiens [Wynn 1998]
- 38000 Da (alphax,betax, x * 478000 + x * 38000, SDS-PAGE); Saccharomyces cerevisiae [Sinclair 1993, Dickinson 2000]
- 38500 Da (alphax,betax, x * 46500 + x * 38500, SDS-PAGE); Rattus norvegicus [Shimomura 1987]
- 41000 Da (alpha2,beta2, 2 * 41000 + 2 * 36000, heart enzyme, SDS-PAGE); Bos taurus [Reed 1985]
- 45500 Da (alpha2,beta2, 2 * 45500 + 2 * 37500, wild-type enzyme, SDS-PAGE); Homo sapiens [Wynn 1998]
- 46000 Da (alpha2,beta2, 2 * 46000 + 2 * 35000, enzyme from kidney, SDS-PAGE); Bos taurus [Reed 1985, Randle 1987, Cook 1988]
- 46000 Da (alpha2,beta2, 2 * 46000 + 2 * 35000, enzyme from liver, SDS-PAGE); Bos taurus [Randle 1987]
- 46000 Da (alpha2,beta2, 2 * 46000 + 2 * 37000, SDS-PAGE); Rattus norvegicus [Randle 1987]
- 46270 Da (unlipoylated enzyme, mass spectrometric analysis); Thermoplasma acidophilum [Heath 2007]
- 46460 Da (lipoylated enzyme, mass spectrometric analysis); Thermoplasma acidophilum [Heath 2007]
- 46500 Da (alphax,betax, x * 46500 + x * 38500, SDS-PAGE); Rattus norvegicus [Shimomura 1987]
- 47000 Da (alpha2,beta2, 2 * 47000 + 2 * 37000, SDS-PAGE); Oryctolagus cuniculus [Randle 1987]
- 478000 Da (alphax,betax, x * 478000 + x * 38000, SDS-PAGE); Saccharomyces cerevisiae [Sinclair 1993, Dickinson 2000]
- 79400 Da (gel filtration); Pseudomonas putida [Madhusudhan 2000]

pH optimum:
- 6.8-7.4; Bos taurus [Johnson 1972]
- 7; Pseudomonas putida [Sokatch 1981]
- 7.5; Saccharomyces cerevisiae [Dickinson 2000]
- 7.5 (assay at); Homo sapiens, Pseudomonas putida, Thermus thermophilus [Naik 2002, Wynn 2003, Li 2004, Li 2003, Song 2015]

Temperature optimum:
- 22 °C (assay at); Homo sapiens [Naik 2002, Wynn 2003]
- 25 °C (assay at); Thermus thermophilus [Song 2015]
- 30 °C (assay at); Pseudomonas putida [Li 2003]

Thermal stability:
- thermal and cold denaturation kinetics of lipoic acid-bearing domain; Homo sapiens [Naik 2004]
- 50 °C (20 min, about 85% loss of activity without thiamin diphosphate. 20 min, about 65% loss of activity in presence of 0.2 mM thiamin diphosphate); Bos taurus [Danner 1980]

Stability:
- maximum solubilization with minimum inactivation at 44 mM perchlorate carefully timed for 13 min; Oryctolagus cuniculus [Morrison 1983]
- when saturated with thiamin diphosphate, the multienzyme complex is more stable to heat and chymotrypsin inactivation; Bos taurus [Danner 1980]

Storage:
- -20°C, after concentration and dialysis into 50 mM Tris-HCl buffer, 0.1 mM EDTA, 0.1 mM EGTA, 1 mM benzamidine, 1 mM PMSF, 1 mM DTT, pH 7.3, multienzyme complex is stable for at least 2 months; Bos taurus [Cook 1988]
- -70°C, 10 mM Tris-HC1, pH 8.0, containing 0.01 mM EDTA, 0.2 M NaCI, 0.005% (v/v) 2-mercaptoethanol, and 50% (v/v) glycerol, 2 years, remains active; Pseudomonas putida [Madhusudhan 2000]
- -70°C, 50 mM potassium phosphate buffer, pH 7.4, 0.1 mM EDTA, 0.2 mM thiamine diphosphate, 0.2 mM phenylmethylsulfonyl fluoride, stable for at least 3 weeks; Saccharomyces cerevisiae [Sinclair 1993]
- -70°C, enzyme complex is stable for more than 8 months; Bos taurus [Danner 1979]
- -70°C, multienzyme complex is stable for at least 2 years; Bos taurus [Danner 1988]
- 0-5°C, rapid loss of 20-30% of the activity, then stable for 3-4 months; Pseudomonas putida [Sokatch 1981]
- 0°C, glycerol buffer, 20% loss of activity after 24 h; Oryctolagus cuniculus [Morrison 1983]

Crystal structure:
- 20-25 mg/ml wild-type or recombinant His-tagged E1b component in 50 mM HEPES, pH 7.5, 0.25 M KCl, 0.5 mM PMSF, 1 mM benzamidine, 20 mM DTT, 5% v/v glycerol, vapour diffusion method, 20°C, mixing with equal volume of well solution containing 1.4-1.6 M ammonium sulfate, 0.1 M sodium citrate, pH 5.8, 20 mM 2-mercaptoethanol, 4 mM MgCl2 or MnCl2, 4 mM thiamine diphosphate, maximal size after 10 day after microseeding, cryoprotection by well solution with 20% v/v glycerol, X-ray diffraction structure determination and analysis at 1.85-2.25 A resolution; Homo sapiens [Wynn 2003]
- crystallization of 4 forms of complex component E1: 1. E1 apoenzyme, 2. E1 holoenzyme, 3. E1 holoenzyme in complex with substrate analogue 4-methylpentanoate, 4. E1 holoenzyme in complex with substrate 4-methyl-2-oxopentanoate, hanging drop vapour diffusion method, 18°C, 0.002 ml 10 mg/ml purified recombinant protein in 20 mM Tris-HCl, pH 8.0, 150 mM NaCl, 1 mM DTT, with equal volume of 0.002 ml of reservoir solution containing 0.7 M lithium sulfate, 60 mM sodium citrate, pH 5.6, against 0.4 ml reservoir solution, a few days, X-ray diffraction structure determination and analysis at 1.9-2.4 A resolution; Thermus thermophilus [Nakai 2004]
- crystals of E1b grown in the absence and presence of substrates at 22ΒΊC via the vapor-diffusion method, key tyrosine residue in the E1b active site, functions as a conformational switch to reduce the reactivity of the thiamin diphosphate cofactor, the tyrosine switch further remodels an E1b loop region to promote E1b binding to E2b; Homo sapiens [Machius 2006]
- purified wild-type and C-terminally His-tagged recombinant E1b component and mutants, 22°C, hanging drop vapour diffusion method, Mg2+ or Mn2+, X-ray diffraction structure determination and analysis at 1.8 A resolution; Homo sapiens [Li 2004]

Cloning:
- beta-subunit; Homo sapiens, Bos taurus, Arabidopsis thaliana [Chuang 1990, Nobukuni 1990, Fujiki 2000]
- expressed in Escherichia coli BL-21 cells; Homo sapiens [Li 2007]
- expressed in Escherichia coli BL21(DE3) cells and BL21(DE3)pLysS cells; Thermoplasma acidophilum [Heath 2007]
- expressed in Escherichia coli strain DH5alpha; Pseudomonas putida [Madhusudhan 2000]
- expression in Escherichia coli; Pseudomonas putida, Streptomyces avermitilis [Hester 1995, Cui 2017]
- expression in Pseudomonas putida and Escherichia coli; Pseudomonas putida [Sykes 1988]
- expression of alpha- and beta-subunits of component E1 in Escherichia coli; Thermus thermophilus [Nakai 2004]
- expression of C-terminally His-tagged lipoic acid-bearing domain LBD, amino acid residues 1-84 of E2b; Homo sapiens [Wynn 2003]
- expression of C-terminally His-tagged lipoic acid-bearing domain of enzyme complex component E2 with an extra methionine at the N-terminus and a glutamic acid and leucine at the C-terminus in Escherichia coli strain BL21(DE3); Homo sapiens [Naik 2002]
- expression of E1 component in Escherichia coli as a homotetramer, in Escherichia coli only one translational start site for E1beta is recognized and only the 39000 Da product is produced, in addition the N-terminal amino acid of the 39000 Da E1beta subunit is Met instead of Leu; Pseudomonas putida [Hester 2000]
- expression of N-and C-terminally His6-tagged component E1b and mutants, and of C-terminally His-tagged lipoic acid-bearing domain, amino acid residues 1-84 of component E2b, in vitro lipoylation of the latter; Homo sapiens [Li 2004]
- expression of the lipoic acid-bearing domain of complex component E2 in Escherichia coli strain BL21(DE3) as His-tagged protein; Homo sapiens [Chang 2002]
- overexpression of bacterial branched-chain alpha-keto acid dehydrogenase multienzyme complex BCKDC, encoded by 4 genes, in Arabidopsis thaliana targeted to chloroplasts, about 7fold increased enzyme activity in the transgenic plants; Pseudomonas putida [Li 2003]
- recombinant expression of GST-tagged enzyme in Escherichia coli strain BL21(DE3), coexpression with superoxide dismutase of Thermus thermophilus in Escherichia coli, interaction analysis of 2-oxoisovalerate dehydrogenase alpha subunit with superoxid dismutase of Thermus thermophilus by yeast two hybrid system, recombinant expression in Saccharomyces cerevisiae; Thermus thermophilus [Song 2015]
- region containing the genes for the entire enzyme complex; Pseudomonas putida [Sykes 1987, Sykes 1988]

Purification:
- by Ni-NTA affinity chromatography; Homo sapiens [Chang 2006]
- DEAE-Sepharose CL-6B column chromatography and heparin-Sepharose CL-6B column chromatography; Pseudomonas putida [Madhusudhan 2000]
- E1 component, recombinant enzyme; Pseudomonas putida [Hester 2000]
- His Trap HP column chromatography and Strep-Tactin Superflow gravity column chromatography; Homo sapiens [Li 2007]
- His-Bind affinity chromatography and Q-Sepharose Hi-Trap column chromatography; Thermoplasma acidophilum [Heath 2007]
- hydrophobic interaction chromatography on phenyl-Sepharose; Rattus norvegicus [Shimomura 1987]
- multienzyme complex; Pseudomonas aeruginosa, Pseudomonas putida, Bos taurus, Rattus norvegicus, Oryctolagus cuniculus [Sokatch 1988, Pettit 1988, Danner 1988, Sokatch 1981, Ono 1987, Shimomura 1987, Morrison 1983, Paxton 1982, Parker 1978c, Odessey 1982]
- partial; Bos taurus, Rattus norvegicus [Parker 1978a, Parker 1978c]
- recombinant alpha- and beta-subunits of component E1 from Escherichia coli; Thermus thermophilus [Nakai 2004]
- recombinant C-terminally His-tagged lipoic acid-bearing domain LBD by nickel affinity chromatography; Homo sapiens [Wynn 2003]
- recombinant GST-tagged enzyme from Escherichia coli strain Bl21(DE3) by glutathione affinity chromatography; Thermus thermophilus [Song 2015]
- recombinant His-tagged lipoic acid-bearing domain of enzyme complex component E2 by nickel affinity chromatography and gel filtration to over 95% purity; Homo sapiens [Naik 2002]
- recombinant lipoic acid-bearing domain of complex component E2 from Escherichia coli strain BL21(DE3) as His-tagged protein by nickel affinity chromatography; Homo sapiens [Chang 2002]

Renaturation:
- denaturating of the lipoic acid-bearing domain of enzyme complex component E2 by 8 M urea, refolding by 10fold dilution, folding kinetics of the reversible 2-step mechanism; Homo sapiens [Naik 2002]
- isothermal urea denaturation and refolding kinetics of lipoic acid-bearing domain, 2-step mechanism, overview; Homo sapiens [Naik 2004]

Application:
- NMR techniques to determine the structure of hbSBD and dynamics of several truncated constructs from the E2 component, including hbLBD (residues 184), hbSBD (residues 111149), and a di-domain (hbDD) (residues 1166) comprising hbLBD, hbSBD and the interdomain linker, the presence of the interdomain linker restricts the motional freedom of the hbSBD more significantly than hbLBD, the linker region likely exists as a soft rod rather than a flexible string in solution; Homo sapiens [Chang 2006]
- activation of the translational regulators by leucine is partly regulated by the activity of BCKDH complex; Mus musculus [Nakai 2006]
- regulation of BCKD kinase expression by nutritional, hormonal, and pathological factors; Homo sapiens [Brosnan 2006]
- use of a microRNA to exert control on a metabolic pathway of amino acid catabolism; Homo sapiens [Mersey 2005]
- medicine (activation of the BCKDH complex appears responsible for the increase in branched-chain amino acid catabolism caused by exercise and liver cirrhosis, branched-chain amino acid administration improves protein turnover in humans with liver cirrhosis, suggesting that branched-chain amino acid supplements are appropriate for patients with liver cirrhosis, branched-chain amino acid administration in patients with acute liver failure, especially those with high serum branched-chain amino acid concentrations, may not be appropriate because of the likelihood of branched-chain amino acid overload); Homo sapiens [Shimomura 2006]
- medicine (activation of the BCKDH complex appears responsible for the increase in branched-chain amino acid catabolism caused by exercise and liver cirrhosis, branched-chain amino acid administration improves protein turnover in rats with liver cirrhosis, suggesting that branched-chain amino acid supplements are appropriate for patients with liver cirrhosis); Rattus norvegicus [Shimomura 2006]
- medicine (in male rats administered with 4 doses of 5-FU, 150 mg/kg b.wt. each, 5-FU treatment causes an increase in branched-chain alpha-keto acid dehydrogenase complex BCKDH activity that results mainly from increased dephosphorylation of the complex and is associated with an increase of phosphatase PPM1K mRNA level and reduction of BDK and dehydrogenase E1 mRNA levels); Rattus norvegicus [Knapik-Czajka 2021]
- medicine (variations in the gene of branched-chain alpha-keto acid dehydrogenase are associated with the occurrence of premature ovarian failure); Homo sapiens [Kang 2008]
- synthesis (functional expression of the branched chain alpha-keto acid dehydrogenase complex in Escherichia coli by independent and selective optimization of individual subunit genes of the complex. Codon optimization significantly improves the expression of complex component proteins BkdH and LpdA1 but expression of dehydrogenase E1 alpha subunit BkdF and dehydrogenase E1 beta subunit BkdG depends on coexpression of the BkdH gene. The optimized branched chain alpha-keto acid dehydrogenase complex supplies sufficient short branched-chain acyl-CoA to synthesize phlorisovalerophenone); Streptomyces avermitilis [Cui 2017]

Names used:
- E1b and E2b are components of the branched-chain alpha-ketoacid dehydrogenase multienzyme complex BCKD; Homo sapiens [Wynn 2003]
- E1b and E2b are components of the branched-chain alpha-ketoacid dehydrogenase multienzyme complex BCKDC; Homo sapiens [Wynn 2004]
- lipoic acid bearing domain hbLBD is a domain of the E2 component of the branched chain alpha-ketoacid dehydrogenase complex BCKD; Homo sapiens [Naik 2004]
- scaffold of the human branched-chain alpha-ketoacid dehydrogenase complex, contains the lipoyl-bearing domain (hbLBD), the subunit-binding domain (hbSBD) and the inner core domain that are linked to carry out E2 functions in substrate channeling and recognition; Homo sapiens [Chang 2006]
- 2-oxoisovalerate dehydrogenase; Thermus thermophilus [Song 2015]
- 2-oxoisovalerate dehydrogenase subunit alpha; Homo sapiens [Hull 2018]
- alpha-ketoacid dehydrogenase (i.e. E1b enzyme complex component); Homo sapiens [Wynn 2003]
- BCDH; Streptomyces coelicolor, Streptomyces sp. [Sprusansky 2005, Lee 2015]
- BCKA dehydrogenase; Rattus norvegicus [Kadota 2013]
- BCKD; Homo sapiens [Naik 2002, Li 2004, Naik 2004, Mersey 2005, Brosnan 2006]
- BCKDC; Homo sapiens, Rattus norvegicus, Bos taurus, Mus musculus [Wynn 2004, Murakami 2005, Chang 2006, Machius 2006, Li 2007, Matsumoto 2010, Bajotto 2009, Cole 2012, Brautigam 2011, Tso 2013, Kadota 2013]
- BCKDH; Rattus norvegicus, Mus musculus, Homo sapiens, Caenorhabditis elegans, Arabidopsis thaliana [Shiraki 2005, Nakai 2006, Shimomura 2006, Skvorak 2009a, Skvorak 2009b, Knapik-Czajka 2013, Knapik-Czajka 2014, Jia 2016, Peng 2015]
- BCKDHA; Rattus norvegicus, Homo sapiens [Knapik-Czajka 2021, Hull 2018]
- BCKDHB; Homo sapiens, Rattus norvegicus [Kang 2008, Knapik-Czajka 2021]
- BCKDHc; Escherichia coli [Kumaran 2013]
- BCOA; Thermus thermophilus [Nakai 2004]
- BDKG; Streptomyces avermitilis [Cui 2017]
- Bkd; Pseudomonas putida, Staphylococcus aureus [Madhusudhan 2000, Singh 2018]
- bkdF; Streptomyces avermitilis [Cui 2017]
- bkdF (subunit); Streptomyces sp. [Lee 2015]
- branched chain alpha-ketoacid dehydrogenase complex; Homo sapiens, Mus musculus [Naik 2002, Naik 2004, Mersey 2005, Chang 2006, Skvorak 2009b]
- branched chain alpha-ketoacid dehydrogenase complex (components E2 and E1); Thermus thermophilus [Nakai 2004]
- branched-chain 2-oxo acid dehydrogenase; Thermus thermophilus [Song 2015]
- branched-chain alpha-keto acid decarboxylase/dehydrogenase; Homo sapiens [Li 2004]
- branched-chain alpha-keto acid dehydrogenase; Pseudomonas putida, Homo sapiens, Rattus norvegicus, Streptomyces sp. [Li 2003, Brosnan 2006, Li 2007, Knapik-Czajka 2013, Lee 2015]
- branched-chain alpha-keto acid dehydrogenase complex; Rattus norvegicus, Mus musculus, Streptomyces coelicolor, Homo sapiens, Bos taurus [Shiraki 2005, Murakami 2005, Nakai 2006, Sprusansky 2005, Shimomura 2006, Matsumoto 2010, Bajotto 2009]
- branched-chain alpha-keto acid dehydrogenase E1beta subunit; Homo sapiens [Kang 2008]
- branched-chain alpha-ketoacid dehydrogenase; Rattus norvegicus, Mus musculus, Caenorhabditis elegans [Knapik-Czajka 2014, Tso 2013, Jia 2016, Kadota 2013]
- branched-chain alpha-ketoacid dehydrogenase complex; Homo sapiens, Rattus norvegicus [Machius 2006, Knapik-Czajka 2013, Brautigam 2011]
- branched-chain alpha-ketoacid dehydrogenase enzyme complex; Rattus norvegicus [Cole 2012]
- branched-chain alpha-ketoacid dehydrogenase multienzyme complex; Homo sapiens [Wynn 2004]
- branched-chain keto acid dehydrogenase (contains three components: E1 (alpha2/beta2, dehydrogenase-decarboxylase), E2 (transacylase), and E3 (lipoamide dehydrogenase)); Pseudomonas putida [Madhusudhan 2000]
- branched-chain keto acid dehydrogenase complex; Mus musculus [Skvorak 2009a]
- branched-chain ketoacid dehydrogenase E1; Arabidopsis thaliana [Peng 2015]
- DHalpha; Thermus thermophilus [Song 2015]
- dihydrolipoyl acyl-transferase (E2 component of the branched-chain 2-oxoacid dehydrogenase complex); Thermoplasma acidophilum [Heath 2007]
- dihydrolipoyl acyl-transferase part of the branched-chain 2-oxoacid dehydrogenase complex (E2); Haloferax volcanii [Al-Mailem 2008]
- dihydrolipoyl transacylase (E2); Rattus norvegicus [Islam 2007]
- dihydrolipoyl transacylase (i.e. E2b enzyme complex component); Homo sapiens [Wynn 2003]
- E1b; Homo sapiens [Machius 2006]
- E1b component; Homo sapiens [Li 2007]
- E1b component of the 2-oxo acid dehydrogenase complex; Thermus thermophilus [Nakai 2008]
- E2; Mus musculus, Homo sapiens [Nakai 2006, Chang 2006]

References:
[Reed 1985] Reed, L.J.; Damuni, Z.; Merryfield, M.L. Regulation of mammalian pyruvate and branched-chain alpha-keto acid dehydrogenase complexes by phosphorylation-dephosphorylation (1985), Curr. Top. Cell. Regul., 27, 41-49.
[Randle 1987] Randle, P.J.; Patston, P.A.; Espinal, J. Branched-chain ketoacid dehydrogenase (1987), The Enzymes, 3rd Ed. (Boyer, P. D. , ed. ), 18, 97-121.
[Sykes 1987] Sykes, P.J.; Burns, G.; Menard, J.; Hatter, K.; Sokatch, J.R. Molecular cloning of genes encoding branched-chain keto acid dehydrogenase of Pseudomonas putida (1987), J. Bacteriol., 169, 1619-1625.
[Sykes 1988] Sykes, P.J.; Sokatch, J.R. Cloning of genes for branched-chain keto acid dehydrogenase in Pseudomonas putida (1988), Methods Enzymol., 166, 350-359.
[Chuang 1990] Chuang, J.L.; Cox, R.P.; Chuang, D.T. Molecular cloning of the mature E1b-beta subunit of human branched-chain alpha-keto acid dehydrogenase complex (1990), FEBS Lett., 262, 305-309.
[Nobukuni 1990] Nobukuni, Y.; Mitsubuchi, H.; Endo, F.; Asaka, J.; Oyama, R.; Titani, K.; Matsuda, I. Isolation and characterization of a complementary DNA clone coding for the E1 beta subunit of the bovine branched-chain alpha-ketoacid dehydrogenase complex: complete amino acid sequence of the precursor protein and its proteolytic processing (1990), Biochemistry, 29, 1154-1160.
[Sokatch 1988] Sokatch, J.R. Purification of branched-chain keto acid dehydrogenase and lipoamide dehydrogenase-valine from Pseudomonas (1988), Methods Enzymol., 166, 342-350.
[Pettit 1988] Pettit, F.H.; Reed, L.J. Branched-chain alpha-keto acid dehydrogenase complex from bovine kidney (1988), Methods Enzymol., 166, 309-312.
[Cook 1988] Cook, K.G.; Yeaman, S.J. Purification, resolution, and reconstitution of branched-chain 2-keto acid dehydrogenase complex from bovine kidney (1988), Methods Enzymol., 166, 303-308.
[Danner 1988] Danner, D.J.; Heffelfinger, S.C. Isolation of branched-chain alpha-keto acid dehydrogenase as active complex from bovine liver (1988), Methods Enzymol., 166, 298-302.
[Johnson 1972] Johnson, W.A.; Connelly, J.L. Cellular localization and characterization of bovine liver branched-chain -keto acid dehydrogenases (1972), Biochemistry, 11, 1967-1973.
[Parker 1978a] Parker, P.J.; Randle, P.J. Partial purification and properties of branched-chain 2-oxo acid dehydrogenase of ox liver (1978), Biochem. J., 171, 751-757.
[Danner 1979] Danner, D.J.; Katz Lemmon, S.; Besharse, J.C.; Elsas, L.J. Purification and characterization of branched chain alpha-ketoacid dehydrogenase from bovine liver mitochondria (1979), J. Biol. Chem., 254, 5522-5526.
[Sokatch 1981] Sokatch, J.R.; McCully, V.; Roberts, C.M. Purification of a branched-chain keto acid dehydrogenase from Pseudomonas putida (1981), J. Bacteriol., 148, 647-652.
[Ono 1987] Ono, K.; Hakozaki, M.; Kimura, A.; Kochi, H. Purification, resolution, and reconstitution of rat liver branched-chain alpha-keto acid dehydrogenase complex (1987), J. Biochem., 101, 19-27.
[Shimomura 1987] Shimomura, Y.; Paxton, R.; Ozawa, T.; Harris, R.A. Purification of branched chain alpha-ketoacid dehydrogenase complex from rat liver (1987), Anal. Biochem., 163, 74-78.
[Morrison 1983] Morrison, E.Y.S.A.; Mullings, K. Isolation of a branched chain alpha-keto acid dehydrogenase from rabbit liver (1983), Biochim. Biophys. Acta, 755, 225-228.
[Paxton 1982] Paxton, R.; Harris, R.A. Isolation of rabbit liver branched chain alpha-ketoacid dehydrogenase and regulation by phosphorylation (1982), J. Biol. Chem., 257, 14433-14439.
[Danner 1980] Danner, D.J.; Lemmon, S.K.; Elsas, L.J. Stabilization of mammalian liver branched-chain alpha-ketoacid dehydrogenase by thiamin pyrophosphate (1980), Arch. Biochem. Biophys., 202, 23-28.
[Parker 1978c] Parker, P.J.; Randle, P.J. Branched chain 2-oxo-acid dehydrogenase complex of rat liver (1978), FEBS Lett., 90, 183-186.
[Sinclair 1993] Sinclair, D.A.; Dawes, I.W.; Dickinson, J.R. Purification and characterization of the branched chain alpha-ketoacid dehydrogenase complex from Saccharomyces cerevisiae (1993), Biochem. Mol. Biol. Int., 31, 911-922.
[Dickinson 2000] Dickinson, J.R. Branched-chain keto acid dehydrogenase of yeast (2000), Methods Enzymol., 324, 389-398.
[Hester 2000] Hester, K.L.; Luo, J.; Sokatch, J.R. Purification of Pseudomonas putida branched-chain keto acid dehydrogenase E1 component (2000), Methods Enzymol., 324, 129-138.
[Zhao 1994] Zhao, Y.; Hawes, J.; Popov, K.M.; Jaskiewicz, J.; Shimomura, Y.; Crabb, D.W.; Harris, R.A. Site-directed mutagenesis of phosphorylation sites of the branched chain alpha-ketoacid dehydrogenase complex (1994), J. Biol. Chem., 269, 18583-18587.
[Hester 1995] Hester, K.; Luo, J.; Burns, B.; Braswell, E.H.; Sokatch, J.R. Purification of active E1alpha2beta2 of Pseudomonas putida branched-chain-oxoacid dehydrogenase (1995), Eur. J. Biochem., 233, 828-836.
[Fujiki 2000] Fujiki, Y.; Sato, T.; Ito, M.; Watanabe, A. Isolation and characterization of cDNA clones for the E1beta and E2 subunits of the branched-chain alpha-ketoacid dehydrogenase complex in Arabidopsis (2000), J. Biol. Chem., 275, 6007-6013.
[Wynn 1998] Wynn, R.M.; Davie, J.R.; Chuang, J.L.; Cote, C.D.; Chuang, D.T. Impaired assembly of E1 decarboxylase of the branched-chain alpha-ketoacid dehydrogenase complex in type IA maple syrup urine disease (1998), J. Biol. Chem., 273, 13110-13118.
[Odessey 1982] Odessey, R. Purification of rat kidney branched-chain oxo acid dehydrogenase complex with endogenous kinase activity (1982), Biochem. J., 204, 353-356.
[Shiraki 2005] Shiraki, M.; Shimomura, Y.; Miwa, Y.; Fukushima, H.; Murakami, T.; Tamura, T.; Tamura, N.; Moriwaki, H. Activation of hepatic branched-chain alpha-keto acid dehydrogenase complex by tumor necrosis factor-alpha in rats (2005), Biochem. Biophys. Res. Commun., 328, 973-978.
[Naik 2002] Naik, M.T.; Chang, Y.C.; Huang, T.H. Folding kinetics of the lipoic acid-bearing domain of human mitochondrial branched chain alpha-ketoacid dehydrogenase complex (2002), FEBS Lett., 530, 133-138.
[Chang 2002] Chang, C.F.; Chou, H.T.; Chuang, J.L.; Chuang, D.T.; Huang, T.H. Solution structure and dynamics of the lipoic acid-bearing domain of human mitochondrial branched-chain alpha-keto acid dehydrogenase complex (2002), J. Biol. Chem., 277, 15865-15873.
[Wynn 2003] Wynn, R.M.; Machius, M.; Chuang, J.L.; Li, J.; Tomchick, D.R.; Chuang, D.T. Roles of His291-alpha and His146-beta' in the reductive acylation reaction catalyzed by human branched-chain alpha-ketoacid dehydrogenase: refined phosphorylation loop structure in the active site (2003), J. Biol. Chem., 278, 43402-43410.
[Li 2004] Li, J.; Wynn, R.M.; Machius, M.; Chuang, J.L.; Karthikeyan, S.; Tomchick, D.R.; Chuang, D.T. Cross-talk between thiamin diphosphate binding and phosphorylation loop conformation in human branched-chain alpha-keto acid decarboxylase/dehydrogenase (2004), J. Biol. Chem., 279, 32968-32978.
[Nakai 2004] Nakai, T.; Nakagawa, N.; Maoka, N.; Masui, R.; Kuramitsu, S.; Kamiya, N. Ligand-induced conformational changes and a reaction intermediate in branched-chain 2-oxo acid dehydrogenase (E1) from Thermus thermophilus HB8, as revealed by X-ray crystallography (2004), J. Mol. Biol., 337, 1011-1033.
[Li 2003] Li, L.; Thipyapong, P.; Breeden, D.C.; Steffens, J.C. Overexpression of a bacterial branched-chain alpha-keto acid dehydrogenase complex in Arabidopsis results in accumulation of branched-chain acyl-CoAs and alteration of free amino acid composition in seeds (2003), Plant Sci., 165, 1213-1219.
[Naik 2004] Naik, M.T.; Huang, T.H. Conformational stability and thermodynamic characterization of the lipoic acid bearing domain of human mitochondrial branched chain alpha-ketoacid dehydrogenase (2004), Protein Sci., 13, 2483-2492.
[Wynn 2004] Wynn, R.M.; Kato, M.; Machius, M.; Chuang, J.L.; Li, J.; Tomchick, D.R.; Chuang, D.T. Molecular mechanism for regulation of the human mitochondrial branched-chain alpha-ketoacid dehydrogenase complex by phosphorylation (2004), Structure, 12, 2185-2196.
[Murakami 2005] Murakami, T.; Matsuo, M.; Shimizu, A.; Shimomura, Y. Dissociation of branched-chain alpha-keto acid dehydrogenase kinase (BDK) from branched-chain alpha-keto acid dehydrogenase complex (BCKDC) by BDK inhibitors (2005), J. Nutr. Sci. Vitaminol., 51, 48-50.
[Nakai 2006] Nakai, N.; Shimomura, Y.; Tamura, T.; Tamura, N.; Hamada, K.; Kawano, F.; Ohira, Y. Leucine-induced activation of translational initiation is partly regulated by the branched-chain alpha-keto acid dehydrogenase complex in C2C12 cells (2006), Biochem. Biophys. Res. Commun., 343, 1244-1250.
[Mersey 2005] Mersey, B.D.; Jin, P.; Danner, D.J. Human microRNA (miR29b) expression controls the amount of branched chain alpha-ketoacid dehydrogenase complex in a cell (2005), Hum. Mol. Genet., 14, 3371-3377.
[Sprusansky 2005] Sprusansky, O.; Stirrett, K.; Skinner, D.; Denoya, C.; Westpheling, J. The bkdR gene of Streptomyces coelicolor is required for morphogenesis and antibiotic production and encodes a transcriptional regulator of a branched-chain amino acid dehydrogenase complex (2005), J. Bacteriol., 187, 664-671.
[Chang 2006] Chang, C.F.; Chou, H.T.; Lin, Y.J.; Lee, S.J.; Chuang, J.L.; Chuang, D.T.; Huang, T.H. Structure of the subunit binding domain and dynamics of the di-domain region from the core of human branched chain alpha-ketoacid dehydrogenase complex (2006), J. Biol. Chem., 281, 28345-28353.
[Brosnan 2006] Brosnan, J.T.; Brosnan, M.E. Branched-chain amino acids: enzyme and substrate regulation (2006), J. Nutr., 136, 207S-211S.
[Shimomura 2006] Shimomura, Y.; Honda, T.; Shiraki, M.; Murakami, T.; Sato, J.; Kobayashi, H.; Mawatari, K.; Obayashi, M.; Harris, R.A. Branched-chain amino acid catabolism in exercise and liver disease (2006), J. Nutr., 136, 250S-253S.
[Machius 2006] Machius, M.; Wynn, R.M.; Chuang, J.L.; Li, J.; Kluger, R.; Yu, D.; Tomchick, D.R.; Brautigam, C.A.; Chuang, D.T. A versatile conformational switch regulates reactivity in human branched-chain alpha-ketoacid dehydrogenase (2006), Structure, 14, 287-298.
[Madhusudhan 2000] Madhusudhan, K.T.; Sokatch, J.R. Purification of branched-chain keto acid dehydrogenase regulator from Pseudomonas putida (2000), Methods Enzymol., 324, 329-335.
[Al-Mailem 2008] Al-Mailem, D.M.; Hough, D.W.; Danson, M.J. The 2-oxoacid dehydrogenase multienzyme complex of Haloferax volcanii (2008), Extremophiles, 12, 89-96.
[Heath 2007] Heath, C.; Posner, M.G.; Aass, H.C.; Upadhyay, A.; Scott, D.J.; Hough, D.W.; Danson, M.J. The 2-oxoacid dehydrogenase multi-enzyme complex of the archaeon Thermoplasma acidophilum - recombinant expression, assembly and characterization (2007), FEBS J., 274, 5406-5415.
[Kang 2008] Kang, H.; Lee, S.K.; Cho, S.W.; Lee, S.H.; Kwack, K. Branched chain alpha-keto acid dehydrogenase, E1-beta subunit gene is associated with premature ovarian failure (2008), Fertil. Steril., 89, 728-731.
[Nakai 2008] Nakai, T.; Kuramitsu, S.; Kamiya, N. Structural bases for the specific interactions between the E2 and E3 components of the Thermus thermophilus 2-oxo acid dehydrogenase complexes (2008), J. Biochem., 143, 747-758.
[Islam 2007] Islam, M.M.; Wallin, R.; Wynn, R.M.; Conway, M.; Fujii, H.; Mobley, J.A.; Chuang, D.T.; Hutson, S.M. A novel branched-chain amino acid metabolon. Protein-protein interactions in a supramolecular complex (2007), J. Biol. Chem., 282, 11893-11903.
[Li 2007] Li, J.; Machius, M.; Chuang, J.L.; Wynn, R.M.; Chuang, D.T. The two active sites in human branched-chain alpha-keto acid dehydrogenase operate independently without an obligatory alternating-site mechanism (2007), J. Biol. Chem., 282, 11904-11913.
[Matsumoto 2010] Matsumoto, H.; Akita, K.; Sakai, R.; Shimomura, Y. Analysis of branched-chain alpha-keto acid dehydrogenase complex activity in rat tissues using alpha-keto[1-13C]isocaproate as substrate (2010), Anal. Biochem., 399, 1-6.
[Skvorak 2009a] Skvorak, K.J. Animal models of maple syrup urine disease (2009), J. Inherit. Metab. Dis., 32, 229-246.
[Bajotto 2009] Bajotto, G.; Murakami, T.; Nagasaki, M.; Sato, Y.; Shimomura, Y. Decreased enzyme activity and contents of hepatic branched-chain alpha-keto acid dehydrogenase complex subunits in a rat model for type 2 diabetes mellitus (2009), Metab. Clin. Exp., 58, 1489-1495.
[Skvorak 2009b] Skvorak, K.J.; Paul, H.S.; Dorko, K.; Marongiu, F.; Ellis, E.; Chace, D.; Ferguson, C.; Gibson, K.M.; Homanics, G.E.; Strom, S.C. Hepatocyte transplantation improves phenotype and extends survival in a murine model of intermediate maple syrup urine disease (2009), Mol. Ther., 17, 1266-1273.
[Knapik-Czajka 2013] Knapik-Czajka, M. Stimulation of rat liver branched-chain alpha-keto acid dehydrogenase activity by low doses of bezafibrate (2013), Toxicology, 306, 101-107.
[Cole 2012] Cole, J.T.; Sweatt, A.J.; Hutson, S.M. Expression of mitochondrial branched-chain aminotransferase and alpha-keto-acid dehydrogenase in rat brain: implications for neurotransmitter metabolism (2012), Front. Neuroanat., 6, 18.
[Brautigam 2011] Brautigam, C.A.; Wynn, R.M.; Chuang, J.L.; Naik, M.T.; Young, B.B.; Huang, T.H.; Chuang, D.T. Structural and thermodynamic basis for weak interactions between dihydrolipoamide dehydrogenase and subunit-binding domain of the branched-chain alpha-ketoacid dehydrogenase complex (2011), J. Biol. Chem., 286, 23476-23488.
[Knapik-Czajka 2014] Knapik-Czajka, M. Simvastatin increases liver branched-chain alpha-ketoacid dehydrogenase activity in rats fed with low protein diet (2014), Toxicology, 325, 107-114.
[Tso 2013] Tso, S.C.; Qi, X.; Gui, W.J.; Chuang, J.L.; Morlock, L.K.; Wallace, A.L.; Ahmed, K.; Laxman, S.; Campeau, P.M.; Lee, B.H.; Hutson, S.M.; Tu, B.P.; Williams, N.S.; Tambar, U.K.; Wynn, R.M.; Chuang, D.T. Structure-based design and mechanisms of allosteric inhibitors for mitochondrial branched-chain alpha-ketoacid dehydrogenase kinase (2013), Proc. Natl. Acad. Sci. USA, 110, 9728-9733.
[Jia 2016] Jia, F.; Cui, M.; Than, M.T.; Han, M. Developmental defects of Caenorhabditis elegans lacking branched-chain alpha-ketoacid dehydrogenase are mainly caused by monomethyl branched-chain fatty acid deficiency (2016), J. Biol. Chem., 291, 2967-2973.
[Lee 2015] Lee, D.W.; Ng, B.G.; Kim, B.S. Increased valinomycin production in mutants of Streptomyces sp. M10 defective in bafilomycin biosynthesis and branched-chain alpha-keto acid dehydrogenase complex expression (2015), J. Ind. Microbiol. Biotechnol., 42, 1507-1517.
[Kumaran 2013] Kumaran, S.; Patel, M.S.; Jordan, F. Nuclear magnetic resonance approaches in the study of 2-oxo acid dehydrogenase multienzyme complexes - a literature review (2013), Molecules, 18, 11873-11903.
[Kadota 2013] Kadota, Y.; Toyoda, T.; Kitaura, Y.; Adams, S.H.; Shimomura, Y. Regulation of hepatic branched-chain alpha-ketoacid dehydrogenase complex in rats fed a high-fat diet (2013), Obes. Res. Clin. Pract., 7, e439-e444.
[Peng 2015] Peng, C.; Uygun, S.; Shiu, S.H.; Last, R.L. The impact of the branched-chain ketoacid dehydrogenase complex on amino acid homeostasis in Arabidopsis (2015), Plant Physiol., 169, 1807-1820.
[Song 2015] Song, C.; Li, H.; Sheng, L.; Zhang, X. Characterization of the interaction between superoxide dismutase and 2-oxoisovalerate dehydrogenase (2015), Gene, 568, 1-7 .
[Cui 2017] Cui, Q.; Zhou, F.; Liu, W.; Tao, Y. Avermectin biosynthesis stable functional expression of branched chain alpha-keto acid dehydrogenase complex from Streptomyces avermitilis in Escherichia coli by selectively regulating individual subunit gene expression (2017), Biotechnol. Lett., 39, 1567-1574 .
[Knapik-Czajka 2021] Knapik-Czajka, M.; Jurczyk, M.; Bielen, J.; Aleksandrovych, V.; Gawedzka, A.; Stach, P.; Drag, J.; Gil, K. Effect of 5-fluorouracil on branched-chain alpha-keto acid dehydrogenase (BCKDH) complex in rats heart (2021), Folia Med. Crac., 61, 121-129 .
[Singh 2018] Singh, V.K.; Sirobhushanam, S.; Ring, R.P.; Singh, S.; Gatto, C.; Wilkinson, B.J. Roles of pyruvate dehydrogenase and branched-chain alpha-keto acid dehydrogenase in branched-chain membrane fatty acid levels and associated functions in Staphylococcus aureus (2018), J. Med. Microbiol., 67, 570-578 .
[Hull 2018] Hull, J.; Usmari Moraes, M.; Brookes, E.; Love, S.; Conway, M. Distribution of the branched-chain alpha-ketoacid dehydrogenase complex E1alpha subunit and glutamate dehydrogenase in the human brain and their role in neuro-metabolism (2018), Neurochem. Int., 112, 49-58 .